MNXR119485: fusicoccin P dimethylallyltransferase

Reaction: fusicoccin J + diphosphate = dimethylallyl diphosphate + fusicoccin P
Mass and charge balanced.
Compounds:
- fusicoccin J (MNXM11610; metacycM:CPD-12804), C32H52O9, charge 0, SMILES C=CC(C)(C)OC[C@H]1O[C@H](O[C@@H]2C3=C(C(C)C)C[C@H](O)[C@]3(C)/C=C3/[C@@H](COC)CC[C@H]3[C@@H](C)[C@H]2O)[C@H](O)[C@@H](O)[C@@H]1O
- diphosphate (MNXM11; chebi:33019), HO7P2, charge -3, SMILES [H]OP(=O)([O-])OP(=O)([O-])[O-]
- dimethylallyl diphosphate (MNXM132; chebi:57623), C5H9O7P2, charge -3, SMILES CC(C)=CCOP(=O)([O-])OP(=O)([O-])[O-]
- fusicoccin P (MNXM148249; metacycM:CPD-16839), C27H44O9, charge 0, SMILES COC[C@H]1CC[C@@H]2/C1=C\[C@]1(C)C(=C(C(C)C)C[C@@H]1O)[C@@H](O[C@H]1O[C@H](CO)[C@@H](O)[C@H](O)[C@H]1O)[C@H](O)[C@@H]2C
EC numbers: 2.5.1

The same reaction in each source database:
- MetaCyc RXN-15603 (fusicoccin P dimethylallyltransferase): fusicoccin P + prenyl diphosphate => fusicoccin J + diphosphate
- ModelSEED rxn44427 (fusicoccin P dimethylallyltransferase): DMAPP + fusicoccin P = PPi + H+ + diterpene glucoside
